Category: GATOR1 subcomplex
Organism: Homo sapiens
Source: HGNC, mainclass

Members (3):
- DEPDC5, NPRL2, NPRL3